MNXR145697: magnesium-protoporphyrin-IX 13-monomethyl ester,NADPH:oxygen oxidoreductase (hydroxylating)

Reaction: H(+) + O2 + NADPH + Mg-protoporphyrin IX 13-monomethyl ester = NADP(+) + Mg-13(1)-hydroxyprotoporphyrin 13-monomethyl ester + H2O
Mass and charge balanced.
Compounds:
- H(+) (MNXM1; mnx:PROTON), H, charge 1, SMILES [H+]
- O2 (MNXM735438; chebi:15379), O2, charge 0, SMILES O=O
- NADPH (MNXM738702; chebi:57783), C21H26N7O17P3, charge -4, SMILES NC(=O)C1=CN([C@@H]2O[C@H](COP(=O)([O-])OP(=O)([O-])OC[C@H]3O[C@@H](N4C=NC5=C4N=CN=C5N)[C@H](OP(=O)([O-])[O-])[C@@H]3O)[C@@H](O)[C@H]2O)C=CC1
- Mg-protoporphyrin IX 13-monomethyl ester (MNXM741289; chebi:60491), C35H33MgN4O4, charge -1, SMILES C=CC1=C(C)C2=CC3=[N+]4C(=CC5=C(CCC(=O)OC)C(C)=C6C=C7C(C=C)=C(C)C8=[N+]7[Mg-2]4(N2C1=C8)N65)C(CCC(=O)[O-])=C3C
- NADP(+) (MNXM5; chebi:58349), C21H25N7O17P3, charge -3, SMILES NC(=O)C1=CC=C[N+]([C@@H]2O[C@H](COP(=O)([O-])OP(=O)([O-])OC[C@H]3O[C@@H](N4C=NC5=C4N=CN=C5N)[C@H](OP(=O)([O-])[O-])[C@@H]3O)[C@@H](O)[C@H]2O)=C1
- Mg-13(1)-hydroxyprotoporphyrin 13-monomethyl ester (MNXM60922; chebi:60489), C35H33MgN4O5, charge -1, SMILES C=CC1=C(C)C2=CC3=[N+]4C(=CC5=C(C(O)CC(=O)OC)C(C)=C6C=C7C(C=C)=C(C)C8=[N+]7[Mg-2]4(N2C1=C8)N65)C(CCC(=O)[O-])=C3C
- H2O (WATER; mnx:WATER), H2O, charge 0, SMILES [H]O[H]
EC numbers: 1.14.13.81 (magnesium-protoporphyrin IX monomethyl ester (oxidative) cyclase)

The same reaction in each source database:
- KEGG R06265 (magnesium-protoporphyrin-IX 13-monomethyl ester,NADPH:oxygen oxidoreductase (hydroxylating)): Magnesium protoporphyrin monomethyl ester + NADPH + H+ + Oxygen <=> 13(1)-Hydroxy-magnesium-protoporphyrin IX 13-monomethyl ester + NADP+ + H2O
- Rhea 24272: Mg-protoporphyrin IX 13-monomethyl ester + NADPH + O2 + H(+) = Mg-13(1)-hydroxyprotoporphyrin 13-monomethyl ester + NADP(+) + H2O
